KANK2: innate immunity interactions
Curated in InnateDB. Organism: Homo sapiens.

- AES interacts with KANK2 (physical association). two hybrid, PMID 25416956
- KANK2 interacts with EGR1 (physical association; KANK2 dna). chromatin immunoprecipitation assay, prostate cancer cell line, PMID 19032775